SynGO synapse annotation of Fam107a
GO-CAM causal activity model. Organism: Mus musculus.
Rationale: Figure 2: DRR1 (FAM107A) Binds to, Stabilizes, and Bundles F-Actin. Figure 3: DRR1 (FAM107A) affects F-actin assembly in vitro. Figure 4c: "To visualize DRR1 (FAM107A) localization at higher resolution in the hippocampal CA3 via electron microscopy, we performed double immunogold labeling together with synaptophysin (SYP). DRR1 was shown to be predominantly presynaptic (Fig. 4C). Analysis of 48 images (total area assessed was 610 μm2) revealed that 62% of the examined giant boutons (n = 112) were positive and colabeled with the presynaptic marker synaptophysin, whereas only 23% of the postsynaptic thorns were DRR1 positive." Note that only a minor portion of DRR1 is synaptic, even within stained neurons; "Furthermore, we also observed a partial overlap with synapsin, which suggests that DRR1 localizes to some, but presumably not all, synapses (Fig. 4B). Accordingly, correlation coefficients vary between 0.1 and 0.8, depending on which subregion of the neurites is analyzed (Fig. S4B).". Experimental description: Results, Figure 4 legend: "Ultrathin section of mouse hippocampal CA3 stratum lucidum after double immunogold labeling with DRR1 (10-nm particles, black arrows) and synaptophysin (15-nm particles, white arrow)."
Gene products: Fam107a

Annotated activities:
1. activity of Fam107a [cell-based assay, confocal microscopy, electron microscopy, immunodetection assay: PMID 21969592]
   occurs in: postsynaptic actin cytoskeleton (part of glutamatergic synapse (part of hippocampal formation)) [PMID 21969592]